Reaction: a (9Z)-octadec-9-en-12-ynoyl-containing glycerolipid (MNXM146708) + 2 an oxidized b-type cytochrome (MNXM726594) + 2 H2O (WATER) = 2 a reduced b-type cytochrome (MNXM726611) + O2 (MNXM735438) + Linoleoyl-[glycerolipid] (MNXM8846)
Not balanced or not checked.
Compounds:
- a (9Z)-octadec-9-en-12-ynoyl-containing glycerolipid (MNXM146708; chebi:88260), C18H29O*, charge 0, SMILES [*]C(=O)CCCCCCC/C=C\CC#CCCCCC
- an oxidized b-type cytochrome (MNXM726594; metacycM:Cytochromes-B-Oxidized), C34H30FeN4O4*, charge -1, SMILES [*][Fe-]123N4C5=CC6=[N+]1C(=CC1=C(C=C)C(C)=C(C=C7C(C)=C(CCC(=O)[O-])C(=[N+]72)C=C4C(CCC(=O)[O-])=C5C)N13)C(C)=C6C=C
- H2O (WATER; mnx:WATER), H2O, charge 0, SMILES [H]O[H]
- a reduced b-type cytochrome (MNXM726611; metacycM:Cytochromes-B-Reduced), C34H30FeN4O4*, charge -2, SMILES [*][Fe-2]123N4C5=CC6=[N+]1C(=CC1=C(C=C)C(C)=C(C=C7C(C)=C(CCC(=O)[O-])C(=[N+]72)C=C4C(CCC(=O)[O-])=C5C)N13)C(C)=C6C=C
- O2 (MNXM735438; chebi:15379), O2, charge 0, SMILES O=O
- Linoleoyl-[glycerolipid] (MNXM8846; keggC:C21529), C18H31O*, charge 0, SMILES [*]C(=O)CCCCCCC/C=C\C/C=C\CCCCC

The same reaction in each source database:
- MetaCyc: a [glycerolipid]-linoleate + dioxygen + 2 a ferrocytochrome b5 + 2 H+ => a [glycerolipid]-crepenynate + 2 a ferricytochrome b5 + 2 H2O

Names: acyl-lipid Delta(12)-acetylenase
EC numbers: 1.14.19.39 (acyl-lipid Delta(12)-acetylenase)
Source identifiers: MetaCyc 1.14.99.33-RXN
MetaNetX MNXR114946
